Organism: Homo sapiens
Source: HGNC, mainclass

Members (19):
CWC27, LRR1, NKTR, PPIA, PPIB, PPIC, PPID, PPIE, PPIF, PPIG, PPIH, PPIL1, PPIL2, PPIL3, PPIL4, PPIL6, PPWD1, PTPA, RANBP2

Category: Cyclophilin peptidylprolyl isomerases